ZDHHC3, zinc finger, DHHC-type containing 3 (Macaca mulatta)

Lipid-related gene in the LIPID MAPS Proteome Database (LMP015031). Gene ID 714442.

Alternate names: zinc finger, DHHC-type containing 3;
Map Location: chromosome:2